Complex: Trip(Br2)-Dp1-E2F1 complex
Organism: Mus musculus
Source: CORUM 5.0

Subunits:
E2f1
Sertad2
Tfdp1